A drug group

Class:
  Cardiovascular agent
  DG01690  Sulfonamide diuretic
  DG01747  Furosemide type diuretic
  DG01748  Loop diuretic
  DG01747  Furosemide type diuretic
  Transporter substrate
  DG02920  ABCC4 substrate
  DG02859  SLC22A6 substrate
  DG02860  SLC22A8 substrate

The drug group described above: Furosemide
KEGG drug group DG00272

Members:
  D00331  Furosemide (JP19/USP/INN)  <JP/US>
  D07999  Sodium furosemide
  D08001  Furosemide diolamine

Comment:
  ATC code: C03CA01
